FANCL (Homo sapiens): relations recorded in PhosphoSitePlus

FANCL has its phosphorylation controlled by GSK3B [PMID 23783032].